phosphopantothenate biosynthesis III (archaea)

Organisms with evidence: Thermococcus kodakarensis
Source: MetaCyc
The source copy stores no step order; order and directions below are inferred from shared metabolites.

Identifier: PWY-6654
Pathway class: Phosphopantothenate Biosynthesis
Expected taxonomic range: Archaea
References: PMID 19666462

Summary:
(R)-4'-phosphopantothenate is the universal precursor for the synthesis of the 4'-phosphopantetheine moiety of coenzyme A and acyl carrier protein. Only plants and microorganisms (including some eukaryotic microbes, such as Saccharomyces cerevisiae) can synthesize pantothenate de novo - animals require a dietary supplement. The enzymes of this pathway are therefore considered to be antimicrobial drug targets.

The starting compound for pantothenate biosynthesis, 3-methyl-2-oxobutanoate, is derived from the L-valine biosynthesis pathway. The first committed step in the pathway is the transfer of a methyl group to 2-keto-isovalerate by 3-methyl-2-oxobutanoate hydroxymethyltransferase. The product of this reaction, 2-dehydropantoate, is subsequently reduced by 2-dehydropantoate 2-reductase to (R)-pantoate.

The next steps, as found in bacteria/eukaryotes, consist of the ATP hydrolysis-dependent condensation of R-pantoate with β-alanine to form (R)-pantothenate, followed by the phosphorylation of the latter to (R)-4'-phosphopantothenate. While archaebacteria are known to produce coenzyme A, and archaeal genomes harbor homologs for most of the enzymes involved in this pathway, homologs of the bacterial/eukaryotic pantothenate synthetase and pantothenate kinase, which catalyze these last two steps, are missing. The puzzle has been solved with the discovery of two new enzymes - pantoate kinase and 4-phosphopantoate-β-alanine ligase. Apparently, the order of these two steps (condensation and phosphorylation) has been reversed in archaea [PMID 19666462].

The two enzymes have been purified and characterized, and their activities verified. Homologs of both genes are widely distributed among the archaea, suggesting that this is the predominant pathway for 4'-phosphopantothenate biosynthesis in the archaea [PMID 19666462].

Steps:
1. 5,10-methylene-tetrahydromethanopterin + 3-methyl-2-oxobutanoate + H2O => 2-dehydropantoate + tetrahydromethanopterin (EC 2.1.2.11; RXN-15635)
   enzyme: 3-methyl-2-oxobutanoate hydroxymethyltransferase, gene not recorded
2. 2-dehydropantoate + NADPH + H+ => (R)-pantoate + NADP+ (EC 1.1.1.169; 2-DEHYDROPANTOATE-REDUCT-RXN)
   enzyme: 2-dehydropantoate 2-reductase [Escherichia coli], encoded by ilvC (b3774); located in cytosol
   enzyme: 2-dehydropantoate 2-reductase [Francisella tularensis], encoded by panG (Q5NF59)
   enzyme: 2-dehydropantoate 2-reductase [Escherichia coli], encoded by panE (b0425); inhibited by NADP+ (competitive), (R)-pantoate (noncompetitive); located in cytosol
3. ATP + (R)-pantoate => H+ + ADP + (R)-4-phosphopantoate (EC 2.7.1.169; RXN-11782)
   enzyme: pantoate kinase [Thermococcus kodakarensis], encoded by pokA (TK2141)
4. (R)-4-phosphopantoate + β-alanine + ATP => (R)-4'-phosphopantothenate + AMP + diphosphate + H+ (EC 6.3.2.36; RXN-11781)
   enzyme: 4-phosphopantoate-β-alanine ligase [Thermococcus kodakarensis], encoded by TK1686

Genes (5): ilvC, panG, panE, pokA, TK1686
